meiosis-specific transcription factor NDT80
KEGG ortholog K12769
Symbol: NDT80

Pathways:
- Meiosis - yeast (map04113)

Functional classification:
- KEGG Orthology (KO) > Brite Hierarchies > Protein families: genetic information processing > Transcription factors
- Transcription factors > Eukaryotic type > beta-Scaffold factors with minor groove contacts > MYRF

Genes in model organisms:
- Saccharomyces cerevisiae (budding yeast): NDT80

References:
- Hollingsworth NM. Deconstructing meiosis one kinase at a time: polo pushes past pachytene. Genes Dev 22:2596-600 (2008) doi:10.1101/gad.1727508
- Acosta I et al. The budding yeast polo-like kinase Cdc5 regulates the Ndt80 branch of the meiotic recombination checkpoint pathway. Mol Biol Cell 22:3478-90 (2011) doi:10.1091/mbc.E11-06-0482
